(3S)-hydroxydodecanedioyl-CoA (cpd40701) in ModelSEED biochemistry

formula C33H51N7O20P3S, charge -5; SMILES CC(C)(COP(=O)([O-])OP(=O)([O-])OC[C@H]1O[C@@H](n2cnc3c(N)ncnc32)[C@H](O)[C@@H]1OP(=O)([O-])[O-])[C@@H](O)C(=O)NCCC(=O)NCCSC(=O)C[C@@H](O)CCCCCCCCC(=O)[O-]; InChIKey OOBIFVLIQDTVQU-IWSLRNGJSA-I

Synonyms: (3S)-3-hydroxydodecanedioyl-CoA(5-); (S)-3-hydroxydodecanedioyl-coenzyme A(5-); 3'-phosphonatoadenosine 5'-{3-[(3R)-4-({3-[(2-{[(3S)-11-carboxylato-3-hydroxyundecanoyl]sulfanyl}ethyl)amino]-3-oxopropyl}amino)-3-hydroxy-2,2-dimethyl-4-oxobutyl] diphosphate}

ChEBI 76342

Formed in:
- H2O + (2E)-dodecenedioyl-CoA <=> (3S)-hydroxydodecanedioyl-CoA (rxn50937)
Consumed in:
- NAD + (3S)-hydroxydodecanedioyl-CoA <=> NADH + H+ + 3-oxododecanedioyl-CoA (rxn50938)